# methyltrienolone
Type: synthetic organic

Targets:
Androgen receptor [AR] (agonist, selective; pEC50 5.0; human; PMID 10076535)
Androgen receptor [Ar] (agonist, selective; pIC50 8.5; rat; PMID 14565775)